Regulon: GabR regulon
Species: Corynebacterium glutamicum ATCC 13032
Database: RegPrecise 3
Biological process: Gamma-aminobutyrate utilization
Regulator family: [Other]
Regulator locus tag: cg0565
Regulog: GabR - Corynebacteriaceae
Regulator type: Transcription factor
Size: 4 genes in 2 operons
Method: comparative genomics reconstruction; positions are relative to the first gene's start codon

Regulated operons:
Operon gabT2-gabD2-gabP
  Site: ATGGGCGAAATATTGTCTACAAC at -113 (score 4.9)
  gabT2 (cg0566): Gamma-aminobutyrate:alpha-ketoglutarate aminotransferase (EC 2.6.1.19)
  gabD2 (cg0567): Succinate-semialdehyde dehydrogenase [NADP+] (EC 1.2.1.16)
  gabP (cg0568): Predicted amino acids permease
Operon gabR
  Site: GTTGTAGACAATATTTCGCCCAT at -50 (score 4.9)
  gabR (cg0565): Predicted transcriptional regulator of gamma-aminobutyrate utilization, COG2508 family
